Estrone 3-sulfate (cpd01669) in ModelSEED biochemistry

formula C18H21O5S, charge -1, mass 349.0; SMILES C[C@]12CC[C@@H]3c4ccc(OS(=O)(=O)[O-])cc4CC[C@H]3[C@@H]1CCC2=O; InChIKey JKKFKPJIXZFSSB-CBZIJGRNSA-M

Synonyms: 17-oxoestra-1,3,5(10)-trien-3-yl sulfate; estrone 3-sulfate anion; estrone-3-sulfate; estrone-sulfate; evex; oestrone sulphate

KEGG C02538; MetaCyc ESTRONE-SULFATE; ChEBI 60050; BiGG estrones

Formed in:
- 3-phosphoadenylylsulfate + Estrone <=> Adenosine 3-5-bisphosphate + H+ + Estrone 3-sulfate (rxn01690, EC 2.8.2.15, 2.8.2.4)
- H2O [inside] + ATP [inside] + Estrone 3-sulfate [inside] => ADP [inside] + Phosphate [inside] + H+ [inside] + Estrone 3-sulfate [outside] (rxn55034)
- H2O [inside] + ATP [inside] + Estrone 3-sulfate [outside] => ADP [inside] + Phosphate [inside] + H+ [inside] + Estrone 3-sulfate [inside] (rxn55986)
Consumed in:
- H2O + Estrone 3-sulfate => Sulfate + H+ + Estrone (rxn02798, EC 3.1.6.1, 3.1.6.2)